DNA gyrase subunit B (gyrB, PA0004)

Organism: Pseudomonas aeruginosa PAO1
Location: Cytoplasmic
General function: DNA topological change, response to drug, transcription, DNA-templated
Specific function: ATP binding, DNA binding, DNA topoisomerase type II (ATP-hydrolyzing) activity

Gene Ontology
Function: ATP binding; DNA binding; DNA topoisomerase type II (ATP-hydrolyzing) activity
Process: DNA topological change; response to drug; transcription, DNA-templated